A KEGG ortholog group

Diseases:
  Primary ciliary dyskinesia (H00564)

Functional classification:
  KEGG Orthology (KO) > Brite Hierarchies > Protein families: signaling and cellular processes > Cilium and associated proteins
  KEGG Orthology (KO) > Brite Hierarchies > Protein families: signaling and cellular processes > Cytoskeleton proteins
  Cilium and associated proteins > Motile cilia and associated proteins > Radial spoke
  Cytoskeleton proteins > Eukaryotic cytoskeleton proteins > Microtubules > Tubulin-binding proteins > Others

The ortholog described above: radial spoke head protein 9
KEGG ortholog K19757
Symbol: RSPH9

Genes in model organisms:
  Homo sapiens (human): RSPH9
  Mus musculus (house mouse): Rsph9
  Drosophila melanogaster (fruit fly): Rsph9
  Rattus norvegicus (rat): Rsph9
  Danio rerio (zebrafish): rsph9

References:
  Castleman VH et al. Mutations in radial spoke head protein genes RSPH9 and RSPH4A cause primary ciliary dyskinesia with central-microtubular-pair abnormalities. Am J Hum Genet 84:197-209 (2009) doi:10.1016/j.ajhg.2009.01.011
